xylitol degradation (PW002433)

Organism: Saccharomyces cerevisiae S288C
Source: YMDB

Reactions of these enzymes among the pathway's metabolites:
1. aldehydo-D-Xylose + NADP => D-Xylitol + NADPH + hydron; enzyme: NADPH-dependent aldose reductase GRE3 (GRE3)
2. D-Xylitol + NAD => NADH + hydron + D-Xylulose; enzyme: D-xylulose reductase (XYL2)
3. D-Xylulose + Adenosine triphosphate => Xylulose 5-phosphate + ADP + hydron; enzyme: Xylulose kinase (XKS1)
4. Xylulose 5-phosphate => D-ribulose 5-phosphate; enzyme: Ribulose-phosphate 3-epimerase (RPE1)
5. D-Ribulose 5-phosphate => D-Ribose 5-phosphate; enzyme: Ribose-5-phosphate isomerase (RKI1)
6. Xylulose 5-phosphate + D-Ribose 5-phosphate => D-Glyceraldehyde 3-phosphate + D-Sedoheptulose 7-phosphate; enzyme: Transketolase 2 (TKL2), Transketolase 1 (TKL1)
7. D-Sedoheptulose 7-phosphate + D-Glyceraldehyde 3-phosphate <=> Xylulose 5-phosphate + D-Ribose 5-phosphate; enzyme: Transketolase 2 (TKL2), Transketolase 1 (TKL1)
8. D-Ribose 5-phosphate <=> D-Ribulose 5-phosphate; enzyme: Ribose-5-phosphate isomerase (RKI1)
9. D-ribulose 5-phosphate <=> Xylulose 5-phosphate; enzyme: Ribulose-phosphate 3-epimerase (RPE1)
10. D-Glyceraldehyde 3-phosphate + D-Sedoheptulose 7-phosphate => D-Erythrose 4-phosphate + β-D-fructofuranose 6-phosphate; enzyme: Transaldolase NQM1 (NQM1), Transaldolase (TAL1)
11. D-Erythrose 4-phosphate + Xylulose 5-phosphate => β-D-fructofuranose 6-phosphate + D-Glyceraldehyde 3-phosphate; enzyme: Transketolase 2 (TKL2), Transketolase 1 (TKL1)
12. D-Xylulose + Adenosine triphosphate => Xylulose 5-phosphate + Adenosine diphosphate + Hydrogen Ion; enzyme: Xylulose kinase (XKS1)
13. aldehydo-D-Xylose + NADPH + hydron => NADP + Xylitol; enzyme: NADPH-dependent aldose reductase GRE3 (GRE3)
14. NAD + Xylitol => NADH + D-Xylulose + hydron; enzyme: D-xylulose reductase (XYL2)

Proteins:
Transketolase 2 (TKL2, YBR117C, P33315); Transaldolase NQM1 (NQM1, YGR043C, P53228); Transketolase 1 (TKL1, YPR074C, P23254); Xylulose kinase (XKS1, YGR194C, P42826); D-xylulose reductase (XYL2, YLR070C, Q07993); NADPH-dependent aldose reductase GRE3 (GRE3, YHR104W, P38715); Ribose-5-phosphate isomerase (RKI1, YOR095C, Q12189); Ribulose-phosphate 3-epimerase (RPE1, YJL121C, P46969); Transaldolase (TAL1, YLR354C, P15019)

Metabolites:
Adenosine triphosphate; NAD; D-Glyceraldehyde 3-phosphate; D-Ribose 5-phosphate; NADH; D-Xylulose; D-Sedoheptulose 7-phosphate; D-Erythrose 4-phosphate; Xylulose 5-phosphate; D-Xylitol; NADPH; NADP; alpha-D-ribose 5-phosphate; Sedoheptulose 7-phosphate; Xylitol; aldehydo-D-Xylose; hydron; ADP; D-ribulose 5-phosphate; β-D-fructofuranose 6-phosphate